Organism: Bacillus subtilis 168
Source: SubtiWiki functional category

Genes and their functions:
- htrA (BSU_12900): protein quality control
   product: serine protease Do
   reaction: required for folding of the secreted protein yqxI [PMID 23937099]; Acts on substrates that are at least partially unfolded. The cleavage site P1 residue is normally between a pair of hydrophobic residues, such as Val-|-Val (according to UniProt)
   localization: cell membrane (according to Swiss-Prot); extracellular (signal peptide) [PMID 18957862]; randomly distributed in foci throughout the cell surface [PMID 22307758]
- htrB (BSU_33000): protein quality control
   product: serine protease
   EC: 3.4.21.107
   reaction: Acts on substrates that are at least partially unfolded. The cleavage site P1 residue is normally between a pair of hydrophobic residues, such as Val-|-Val (according to UniProt)
   localization: cell membrane (according to UniProt); randomly distributed in foci throughout the cell surface [PMID 22307758]
- htrC (BSU_40360): unknown
   product: putative quality control membrane protease
   localization: inner spore membrane [PMID 26731423]
- wprA (BSU_10770): protein quality control
   product: secreted quality control protease
   reaction: important for tatAY-tatCY-dependent export of ykuE and efeB [PMID 23180473]; involved in degradation of prsA, htrA, and htrB [PMID 24362423]
   localization: extracellular (signal peptide) [PMID 18957862]; membrane [PMID 18763711]; cell wall [PMID 23180473]
- aprE (BSU_10300): protein degradation
   product: extracellular alkaline serine protease (subtilisin E)
   reaction: Hydrolysis of proteins with broad specificity for peptide bonds, and a preference for a large uncharged residue in P1. Hydrolyzes peptide amides(according to UniProt)
   localization: secreted (according to Swiss-Prot),  extracellular (signal peptide) [PMID 18957862]
- bpr (BSU_15300): protein degradation
   product: bacillopeptidase F
   localization: secreted (according to Swiss-Prot), extracellular (signal peptide) [PMID 18957862]
- epr (BSU_38400): protein degradation
   product: minor extracellular serine protease
   localization: extracellular (signal peptide) [PMID 18957862]
- mpr (BSU_02240): protein degradation
   product: extracellular metalloprotease
   localization: extracellular (signal peptide) [PMID 18957862]
- nprB (BSU_11100): protection of B. subtilis biofilms against competitors
   product: extracellular neutral protease B
   localization: secreted (according to Swiss-Prot)
- nprE (BSU_14700): degradation of proteins
   product: extracellular neutral protease B
   reaction: Similar, but not identical, to that of thermolysin (according to UniProt)
   localization: extracellular (signal peptide) [PMID 18957862]
- vpr (BSU_38090): protein degradation
   product: minor extracellular serine protease
   localization: extracellular (signal peptide) [PMID 18957862]; forms enzymatically active fibrils outside the cell [PMID 37980359]
- gpr (BSU_25540): degradation of SASPs
   product: germination protease (degradation of SASPs)
   reaction: degradation of small, acid-soluble spore proteins (SASPs) [PMID 8478323]; Endopeptidase action with P4 Glu or Asp, P1 preferably Glu > Asp, P1' hydrophobic and P2' Ala (according to UniProt)
   localization: inner spore membrane [PMID 26731423]
- mdfA (BSU_11410): control of clpC-clpP-mediated degradation of metabolic enzymes in the forespore
   product: metabolic differentiation factor A, adaptor protein
   reaction: targets citZ for clpC-clpP-dependent degradation in the forespore [PMID 40086876]
   localization: peripheral forespore membrane protein [PMID 40086879]; forespore cytoplasm [PMID 40086876]
- prkA (BSU_08970): control of sigK-dependent gene expression
   product: AAA+ ATP-dependent protease
   reaction: binds and hydrolyzes ATP [PMID 36041628]; inactivation of scoC [PMID 25983726]
   modification: phosphorylated by prkC on The-217 [PMID 36041628]
   localization: spore coat [PMID 25983726]
- spoIIGA (BSU_15310): maturation of sigE
   product: Pro-sigE protease
   effectors: spoIIGA protease activity is stimulated by the interaction with spoIIR in the intermembrane space between the forespore and the mother cell [PMID 22111992]
   localization: cell membrane (according to UniProt)
- spoIVFB (BSU_27970): processing of pro-sigma-K to active sigK
   product: intramembrane metalloprotease
   reaction: processing of pro-sigma-K to active sigK [PMID 19805276]
   cofactors: Zn2+ [PMID 35007155]
   effectors: ATP regulates substrate access to the active site and renders cleavage sensitive to the cellular energy level [PMID 19805276]; spoIVFB is kept inactive by the interaction with spoIVFA and bofA [PMID 35471152, 15087499]
   localization: mother cell integral membrane protein [PMID 24243021, 11959848]
- tepA (BSU_16790): degradation of SASPs
   product: translocation-enhancing protein TepA
   reaction: degradation of SASPs in germinating spores [PMID 23927687]
   effectors: activity requires ylzJ [PMID 23927687]
   localization: inner spore membrane [PMID 26731423]
- yabG (BSU_00430): modification of spore coat proteins
   product: cysteine protease
   reaction: temperature-dependent modification of the coat proteins such as gerQ (together with tgl) [PMID 16751597]; cleaves the spore coat proteins spoIVA and safA [PMID 11040425]
   localization: forespore outer membrane (according to Swiss-Prot),  spore coat [PMID 19060142]
- ylzJ (BSU_16799): control of TepA activity
   product: germination protein
   reaction: the protein is required to allow tepA proteolytic activity otwards SASPs [PMID 23927687]
- clpC (BSU_00860): protein degradation, positive regulator of autolysin (lytC and lytD) synthesis
   product: AAA unfoldase, ATPase subunit of the clpC-clpP protease
   reaction: ATPase/chaperone
   modification: phosphorylated on Arg-5 and Arg-254 [PMID 22517742]; phosphorylated on Arg-70 [PMID 31221751]
   localization: cytoplasmic polar clusters, excluded from the nucleoid, induced clustering upon heatshock, colocalization with clpP [PMID 18786145]; forms foci coincident with nucleoid edges, usually near cell poles [PMID 18689473]
- clpE (BSU_13700): protein degradation
   product: AAA unfoldase, ATPase subunit of the clpE-clpP protease
   reaction: ATPase/chaperone
   localization: localization in cytoplasmic polar clusters, excluded from the nucleoid, colocalization with clpP Pubmed; forms foci coincident with nucleoid edges, usually near cell poles [PMID 18689473]
- clpP (BSU_34540): protein degradation
   product: ATP-dependent Clp protease proteolytic subunit
   EC: 3.4.21.92
   reaction: Hydrolysis of proteins to small peptides in the presence of ATP and magnesium. Alpha-casein is the usual test substrate. In the absence of ATP, only oligopeptides shorter than five residues are hydrolyzed (such as succinyl-Leu-Tyr-|-NHMec, and Leu-Tyr-Leu-|-Tyr-Trp, in which cleavage of the -Tyr-|-Leu- and -Tyr-|-Trp bonds also occurs) (according to UniProt); antibiotic-activated clpP unfolds ftsZ for N-terminal degradation [PMID 32605984]
   effectors: the novel antibiotic ADEP (acyldepsipeptides) dysregulates clpP activity and allows ftsZ degradation in the absence of an ATPase subunit (clpC, clpE, or clpX) [PMID 21969594]
   modification: phosphorylated on Arg-13 [PMID 22517742]
   localization: cytoplasmic polar clusters, excluded from the nucleoid, induced clustering upon heat shock, colocalization with clpX, clpC and clpE [PMID 18786145, 18689473]
- clpQ (BSU_16150): protein degradation
   product: two-component ATP-dependent protease
   localization: cytoplasm, forms small foci, usually positioned near the cell membrane, formation of foci depends on the presence of the cognate ATPase clpY [PMID 18689473]
- clpX (BSU_28220): protein degradation
   product: AAA unfoldase, ATP-dependent Clp protease, ATP-binding subunit
   reaction: ATPase/chaperone
   localization: cytoplasmic polar clusters, excluded from the nucleoid, induced clustering upon heat shock, colocalization with clpP [PMID 18786145, 18689473]
- clpY (BSU_16160): protein degradation
   product: two-component ATP-dependent protease, ATPase subunit
- ctpA (BSU_19590): unknown
   product: carboxy-terminal processing protease
   reaction: digestion of yneA [PMID 29979679]; The enzyme shows specific recognition of a C-terminal tripeptide, Xaa-Yaa-Zaa, in which Xaa is preferably Ala or Leu, Yaa is preferably Ala or Tyr, and Zaa is preferably Ala, but then cleaves at a variable distance from the C-terminus. A typical cleavage is -Ala-Ala-|-Arg-Ala-Ala-Lys-Glu-Asn-Tyr-Ala-Leu-Ala-Ala (according to UniProt).
   localization: cell membrane, with extracellular protease domain [PMID 30315724]
- ctpB (BSU_35240): control of sigK activation
   product: carboxy-terminal processing serine protease, cleaves spoIVFA
   reaction: The enzyme shows specific recognition of a C-terminal tripeptide, Xaa-Yaa-Zaa, in which Xaa is preferably Ala or Leu, Yaa is preferably Ala or Tyr, and Zaa is preferably Ala, but then cleaves at a variable distance from the C-terminus. A typical cleavage is -Ala-Ala-|-Arg-Ala-Ala-Lys-Glu-Asn-Tyr-Ala-Leu-Ala-Ala (according to UniProt)
   effectors: substrate binding of CtpB induces opening of the PDZ gate and protease activation [PMID 24243021]; ctpB acts in concert with a second signaling protease, spoIVB [PMID 24243021]
   localization: intracellular space between the mother cell and the forespore [PMID 24243021]
- ctsR (BSU_00830): regulation of protein degradation
   product: transcription repressor
   effectors: CtsR is inactivated by heat, heat sensing requires Gly-64 [PMID 20852588]; non-phosphorylated mcsB targets CtsR for degradation [PMID 20852588]; regulated proteolysis by clpP/clpC [PMID 11179229, 16163393, 17380125]
   modification: phosphorylated on Arg-55 (phosphorylation serves as tag for degradation by clpC-clpP) [PMID 27749819]; phosphorylation of a tyrosine residue by mcsB [PMID 14984053]; recently, it was reported that CtsR is phosphorylated by mcsB on Arg-62 rather than on a tyrosine residue [PMID 19498169]; in addition, Arg-15 was reported to be a phosphorylation site [PMID 22517742]
- ddcP (BSU_15050): degradation of yneA
   product: DNA damage checkpoint recovery protease
   localization: cell membrane, with extracellular protease domain [PMID 30315724]
- epeP (BSU_40160): control of liaR-liaS activity
   product: membrane protease
   reaction: processing of modified epeX, results in mature peptide (residues 33-49) [PMID 28644475]
   localization: cell membrane [PMID 10092453]
- ftsH (BSU_00690): cell division, sporulation initiation
   product: ATP-dependent metalloprotease
   reaction: degrades spo0E and spo0M, resulting in reduced sporulation frequency in a ftsH mutant [PMID 22142536]; ftsH is involved in the degradation of ezrA [PMID 24222488]; degrades spoIIE [PMID 26465112]
   effectors: protease activity is controlled by the interaction with the flottilins floA and floT [PMID 24222488]
   localization: cell membrane [PMID 18763711]; preferentially at the division septum [PMID 22882210]; forms some foci in the membrane [PMID 22882210]
- htpX (BSU_13490): quality control of membrane proteins
   product: membrane protease
   localization: cell membrane (according to UniProt)
- immA (BSU_04810): control of immR activity
   product: site-specific protease
- ipi (BSU_11130): control of intracellular proteolysis
   product: intracellular proteinase inhibitor
   localization: cytoplasm (according to Swiss-Prot)
- ispA (BSU_13190): protein degradation
   product: intracellular serine protease
   localization: cytoplasm (according to Swiss-Prot)
- lonA (BSU_28200): protein quality control, control of swarming motility
   product: class III heat-shock ATP-dependent protease
   reaction: Hydrolysis of proteins in presence of ATP (according to UniProt); inhibits swarming motility by preventing accumulation of SwrA in liquid medium [PMID 25538299]
   localization: coincident with the nucleoid during normal growth and localized to the forespore during development [PMID 18689473]
- lonB (BSU_28210): protein quality control
   product: Lon-like ATP-dependent protease
   reaction: Hydrolysis of proteins in presence of ATP (according to UniProt)
   localization: localized to the forespore membrane early in development, followed by localization throughout the forespore later in development [PMID 18689473]
- mdfA (BSU_11410): control of clpC-clpP-mediated degradation of metabolic enzymes in the forespore
   product: metabolic differentiation factor A, adaptor protein
   reaction: targets citZ for clpC-clpP-dependent degradation in the forespore [PMID 40086876]
   localization: peripheral forespore membrane protein [PMID 40086879]; forespore cytoplasm [PMID 40086876]
- mecA (BSU_11520): control of comK degradation, regulation of competence
   product: adaptor protein
   reaction: recruits protein for degradation by clpC-clpP [PMID 12598648]; inhibits transcription activation of spo0A-P (in complex with clpC) [PMID 29446505]
- mlpA (BSU_16710): control of proteolytic activity
   product: specific processing protease
- prp (BSU_27950): maturation of ribosomal protein L27
   product: ribosomal protein L27 cysteine protease
   reaction: N-terminal cleavage of ribosomal protein L27 [PMID 25388641]
   essential: yes
- prsW (BSU_22940): control of SigW activity
   product: protease
   localization: membrane [PMID 17020587]
- rasP (BSU_16560): control of cell division, and sigV and sigW activity
   product: intramembrane protease
   reaction: cleaves ftsL, rsiV and rsiW; cleaves signal peptides after release of the secreted proteins [PMID 21810987]
   localization: cell membrane [PMID 18763711]
- rfaA : control of fatty acid biosynthesis
- rfaB (BSU_15830): unknown
- spxH (BSU_11550): stimulation of spx degradation
   product: adaptor protein
   reaction: adaptor protein for clpX-clpP-catalyzed spx degradation [PMID 19074380]
   cofactors: contains Zn atoms (coordinated by the N-terminal His-rich region) [PMID 19074380]
   effectors: spxH aggregates under stress conditions, resulting in the inability to bind to spx, and therefore in stabilization of spx [PMID 37330636, 25353645]; Zn atom is released upon treatment with strong oxidants [PMID 19074380]; interaction with yirB inhibits the formation of a complex with spx [PMID 21378193]
   localization: cytosolic protein; aggregates localize at nucleoid-free regions of the cell [PMID 37330636]; associated with injected phage DNA through its DNA-binding domain [PMID 40644298]
- yirB (BSU_33029): control of spx proteolysis
   product: anti-adaptor protein
   reaction: prevention of the spxH-spx interaction [PMID 21378193]
- ypbH (BSU_22970): unknown
   product: putative adaptor protein
- ypwA (BSU_22080): unknown
   product: M32 carboxypeptidase
   reaction: Release of a C-terminal amino acid with broad specificity, except for -Pro (according to UniProt)
   localization: cytoplasm (according to Swiss-Prot)
- yqgP (BSU_24870): cell division
   product: intramembrane protease
   reaction: Cleaves type-1 transmembrane domains using a catalytic dyad composed of serine and histidine that are contributed by different transmembrane domains (according to UniProt); cleavage of mgtE between its first and second trans-membrane helix at low magnesium concentration or high manganese or zinc concentrations to prevent uptake of toxic metal ions [PMID 31930742]; acts as adapter protein for ftsH [PMID 31930742]
   effectors: Mn2+ and Zn2+ bind to the N-terminal cytosolic domain of YqgE to stimulate mgtE degradation [PMID 31930742]
   localization: cell membrane [PMID 22921757]
- yraA (BSU_27020): detoxification of methylglyoxal
   product: glyoxalase III-like enzyme
   reaction: methylglyoxal - D-lactate [PMID 24330391]

Category: Proteolysis

Parent categories: Information processing > Protein synthesis, modification and degradation

Sub-categories: Protein quality control; Extracellular feeding proteases; Proteolysis during sporulation/ germination; Additional proteins involved in proteolysis
